Pathway: thiamine diphosphate biosynthesis
Organism: Burkholderia ambifaria (strain ATCC BAA-244 / DSM 16087 / CCUG 44356 / LMG 19182 / AMMD) (Burkholderia cepacia (strain AMMD))

Class: Cofactor biosynthesis

Member: Phosphomethylpyrimidine synthase, gene thiC (Bamb_1105), UniProt Q0BGQ9, EC 4.1.99.17
  5-amino-1-(5-phospho-beta-D-ribosyl)imidazole + S-adenosyl-L-methionine = 4-amino-2-methyl-5-(phosphooxymethyl)pyrimidine + CO + 5'-deoxyadenosine + formate + L-methionine + 3 H(+) [RHEA:24840]
  Cofactors: [4Fe-4S] cluster
  Function: Catalyzes the synthesis of the hydroxymethylpyrimidine phosphate (HMP-P) moiety of thiamine from aminoimidazole ribotide (AIR) in a radical S-adenosyl-L-methionine (SAM)-dependent reaction.
  Evidence for the pathway: by sequence model
